MNXR132837: cytokinin dehydrogenase

Reaction: Reduced acceptor + adenine + 4-methoxybenzaldehyde = 4-Methoxybenzyladenine + ubiquinone-0 + H2O
Not balanced or not checked.
Compounds:
- Reduced acceptor (MNXM1102420; sabiorkM:3063)
- adenine (MNXM168; chebi:16708), C5H5N5, charge 0, SMILES NC1=C2N=CNC2=NC=N1
- 4-methoxybenzaldehyde (MNXM20164; chebi:28235), C8H8O2, charge 0, SMILES COC1=CC=C(C=O)C=C1
- 4-Methoxybenzyladenine (MNXM164307; sabiorkM:18792)
- ubiquinone-0 (MNXM7858; chebi:27906), C9H10O4, charge 0, SMILES COC1=C(OC)C(=O)C(C)=CC1=O
- H2O (WATER; mnx:WATER), H2O, charge 0, SMILES [H]O[H]
EC numbers: 1.5.99.12 (cytokinin dehydrogenase)

The same reaction in each source database:
- SABIO-RK 6635: H2O + 2,3-Dimethoxy-5-methyl-1,4-benzoquinone + 4-Methoxybenzyladenine = Adenine + Reduced acceptor + 4-Methoxybenzaldehyde
